# microcin C transport system permease protein
KEGG ortholog K13894
Symbol: yejB

Pathways:
ABC transporters (map02010)

Functional classification:
KEGG Orthology (KO) > Brite Hierarchies > Protein families: signaling and cellular processes > Transporters
Transporters > ABC transporters, prokaryotic type > Peptide and nickel transporters > Microcin C transporter

Genes in model organisms:
Escherichia coli K-12 MG1655: yejB
Pseudomonas aeruginosa PAO1: PA1809, PA2059

Cross-references:
COG: COG4174
TC: 3.A.1.5.21 3.A.1.5.24

References:
Novikova M et al. The Escherichia coli Yej transporter is required for the uptake of translation inhibitor microcin C. J Bacteriol 189:8361-5 (2007) doi:10.1128/JB.01028-07
